MNXR165860: 6-hydroxynicotinate reductase

Reaction: reduced 2[4Fe-4S]-[ferredoxin] + 6-hydroxynicotinate = oxidized 2[4Fe-4S]-[ferredoxin] + 1,4,5,6-tetrahydro-6-oxonicotinate
Not balanced or not checked.
Compounds:
- reduced 2[4Fe-4S]-[ferredoxin] (MNXM1089883; rheaG:10002)
- 6-hydroxynicotinate (MNXM773; chebi:57664), C6H4NO3, charge -1, SMILES O=C([O-])C1=CC=C(O)N=C1
- oxidized 2[4Fe-4S]-[ferredoxin] (MNXM1089884; rheaG:10004)
- 1,4,5,6-tetrahydro-6-oxonicotinate (MNXM2168; chebi:57777), C6H6NO3, charge -1, SMILES O=C1CCC(C(=O)[O-])=CN1
EC numbers: 1.3.7.1 (6-hydroxynicotinate reductase)

The same reaction in each source database:
- Rhea 17225: 1,4,5,6-tetrahydro-6-oxonicotinate + oxidized 2[4Fe-4S]-[ferredoxin] = 6-hydroxynicotinate + reduced 2[4Fe-4S]-[ferredoxin] + 2 H(+)
